Relations of Homo sapiens PIP5K1B in PhosphoSitePlus, through Pathway Commons

PIP5K1B has its phosphorylation controlled by SYK [PMID 19553680].